Relations of Homo sapiens GTPBP2 in Comparative Toxicogenomics Database, through Pathway Commons

GTPBP2 is affected by (-)-epigallocatechin 3-gallate [PMID 22079256]; 17beta-estradiol [PMID 20106945]; 5-aza-2'-deoxycytidine [PMID 20678512]; Copper [PMID 20971185]; Lactic Acid [PMID 30851411]; N(alpha)-methyl-L-tryptophan [PMID 31054353]; N-methyl-4-phenylpyridinium [PMID 22776087, 24810058, 28801915]; acetylsalicylic acid [PMID 15928584]; acrolein [PMID 32699268]; aflatoxin B1 [PMID 27153756]; all-trans-retinoic acid [PMID 33167477]; alpha-pinene [PMID 32699268]; aristolochic acid A [PMID 33212167]; benzo[a]pyrene diol epoxide I [PMID 20382639]; bicalutamide [PMID 15638997]; bisphenol A [PMID 20678512, 30903817]; butanal [PMID 26079696]; carbamazepine [PMID 25979313]; celastrol [PMID 17010675]; cisplatin [PMID 27594783]; copper(II) chloride [PMID 17211630]; cyclosporin A [PMID 19770486, 20106945, 21632981, 22147139, 25562108, 27989131]; doxorubicin [PMID 29803840]; ethyl methanesulfonate [PMID 23649840]; gedunin [PMID 17010675].
GTPBP2 is affected by hydrogen chloride [PMID 15046208]; hydroquinone [PMID 31256213]; lucanthone [PMID 21148553]; methotrexate [PMID 24449571]; methylarsonous acid [PMID 24625837]; ozone [PMID 32699268]; paracetamol [PMID 29067470]; pentanal [PMID 26079696]; perfluorononanoic acid [PMID 32588087]; potassium chromate [PMID 22079256]; sodium arsenite [PMID 34032870]; sunitinib [PMID 31533062]; trichostatin A [PMID 15901671, 20678512]; tunicamycin [PMID 22378314]; volatile organic compound [PMID 32699268]; zoledronic acid [PMID 20977926].